ZRG17 (SGD:S000005322)
GO-CAM causal activity model. Organism: Saccharomyces cerevisiae S288C.

Annotated activities:
- ZRG17 acts in zinc ion transport [PMID 15961382]
- ZRG17 has zinc ion binding [PMID 30358795]
- ZRG17 has zinc ion transmembrane transporter activity [PMID 15961382]
Other statements:
- ZRG17 (located in endoplasmic reticulum) [PMID 15961382]